Pyrazinamide
Mus musculus, Comparative Toxicogenomics Database, MeSH D011718

Interactions in context:
- [Pyrazinamide co-treated with Glucose] binds to PPARA protein (PMID 18812576)
- Pyrazinamide inhibits the reaction [Glucose inhibits the reaction [Palmitoyl Coenzyme A analog binds to PPARA protein]] (PMID 18812576)
